Organism: Synechococcus sp. (strain CC9605)

Sub-pathway: GMP from XMP (L-Gln route)
Step 1 of 1: GMP synthase [glutamine-hydrolyzing], gene guaA (Syncc9605_0046), UniProt Q3ANK7, EC 6.3.5.2
  XMP + L-glutamine + ATP + H2O = GMP + L-glutamate + AMP + diphosphate + 2 H(+) [RHEA:11680]
  Evidence for the pathway: by sequence model

Pathway: GMP biosynthesis (purine metabolism) in Synechococcus sp. (strain CC9605).
